Reaction catalysed:
- 3-oxoisoapionate 4-phosphate + H(+) = L-erythrulose 1-phosphate + CO2
Rhea reactions: 3-oxoisoapionate 4-phosphate + H(+) = L-erythrulose 1-phosphate + CO2 (RHEA:57072)
Cofactors recorded on its proteins: Mg(2+) (2)
Pathways recorded on its proteins:
- Carbohydrate metabolism (2)

Swiss-Prot proteins (2 in 2 organisms):
- Rhizobium etli (strain ATCC 51251 / DSM 11541 / JCM 21823 / NBRC 15573 / CFN 42): oiaX (Q2JZQ0)
- Rhizobium rhizogenes (strain K84 / ATCC BAA-868) (Agrobacterium radiobacter): oiaX (B9JK73)

This is EC 4.1.1.121, 3-oxoisoapionate-4-phosphate decarboxylase.
Class: Lyases (EC 4.-.-.-) > Carbon-carbon lyases (EC 4.1.-.-) > Carboxy-lyases (EC 4.1.1.-)
Comments:
- The enzyme, characterized from several bacterial species, participates in the degradation of D-apionate.
- It belongs to the RuBisCO-like-protein (RLP) superfamily.
- Stereospecificity of 3-oxoisoapionate 4-phosphate has not been determined.
